p53-Independent DNA Damage Response
Signed pathway graph from Reactome. Organism: Homo sapiens.
Genes (1): CDC25A

ATP activates or gives rise to (+) ADP; CDC25A
CDC25A activates or gives rise to (+) ADP; CDC25A